CPSF7: innate immunity interactions
Curated in InnateDB. Organism: Homo sapiens.

EED physically associates with CPSF7 (physical association). anti bait coimmunoprecipitation, epithelial cell, prostate gland, PMID 24457600